3-O-acetylspectaline
Rattus norvegicus, Comparative Toxicogenomics Database, MeSH C487262

Interactions in context:
- 3-O-acetylspectaline binds to and results in decreased activity of ACHE protein (PMID 18096154)
